Mapk9 (MGI:MGI:1346862)
GO-CAM causal activity model. Organism: Mus musculus.

Annotated activities:
- Mapk9 acts causally upstream of or within protein phosphorylation [direct assay: PMID 24889144]
- Mapk9 acts causally upstream of or within response to cadmium ion [genetic interaction: PMID 16458303]
- Mapk9 acts causally upstream of or within positive regulation of podosome assembly [mutant phenotype: PMID 24127566]
- Mapk9 acts causally upstream of or within protein localization to tricellular tight junction (primary input Marveld2; primary input Lsr) [mutant phenotype: PMID 24889144]
- Mapk9 acts causally upstream of or within positive regulation of apoptotic signaling pathway [genetic interaction: PMID 16458303]
- Mapk9 has protein binding; input Mapkbp1 [physical interaction: PMID 10471813]
- Mapk9 has protein kinase activity [direct assay: PMID 24889144]
Other statements:
- Mapk9 (located in cytosol (part of heart)) [direct assay: PMID 11884367]
- Mapk9 (located in cytosol) [sequence similarity: PMID 18385140]
- Mapk9 (located in mitochondrion (part of heart)) [direct assay: PMID 11884367]